Organism: Mus spretus (Western Mediterranean mouse) (Mus musculus spretus)

Member: L-amino-acid oxidase, gene Il4i1, UniProt O08615, EC 1.4.3.2, 1.4.3.25
  an L-alpha-amino acid + O2 + H2O => a 2-oxocarboxylate + H2O2 + NH4(+) [RHEA:13781]
  L-tryptophan + O2 + H2O => indole-3-pyruvate + H2O2 + NH4(+) [RHEA:61244]
  L-phenylalanine + O2 + H2O => 3-phenylpyruvate + H2O2 + NH4(+) [RHEA:61240]
  L-tyrosine + O2 + H2O => 3-(4-hydroxyphenyl)pyruvate + H2O2 + NH4(+) [RHEA:61248]
  L-arginine + O2 + H2O => 5-guanidino-2-oxopentanoate + H2O2 + NH4(+) [RHEA:51404]
  Cofactors: FAD
  Location: Secreted. Lysosome. Cytoplasmic vesicle, secretory vesicle, acrosome
  Evidence for the pathway: by similarity

Pathway: L-tryptophan degradation via pyruvate pathway (amino-acid degradation) in Mus spretus (Western Mediterranean mouse) (Mus musculus spretus).
